Type: protein
Organism: Homo sapiens

Curated causal relations that act on it:
- CSNK2A1 (Casein kinase II subunit alpha) down-regulates the activity of [this protein] by phosphorylation at Ser688 (KRRRSEDsEEEELAS), Ser657 (KSSSRQLsESFKSKE), Ser510 (SSSNEGDsDRDEKKR).
  Evidence (PMID 15659405; Homo sapiens): CK2 phosphorylates [this protein] and inhibits its DNA-binding activity.   we identified serines 510, 657, and 688 as phosphorylation targets of CK2 in vitro. Mutagenesis of the three serines revealed that serine 510 was more important for the regulation of [this protein] DNA-binding activity.

Regulated entity: SSRP1
Identifier: Q08945
Protein name: FACT complex subunit SSRP1